Text mining of the figure suggests these Homo sapiens genes: NPS, RYR2, PGC, RGS2, RGS4, TRPC6
Text mining of the figure suggests these Mus musculus genes: Nps, Ryr2, Pgc, Rgs2, Rgs4, Trpc6

Caption: cGMP/PKG signaling in cardiomyocyte cGMP-PKG signaling is enhanced by two pathways. The former is NO-sGC-cGMP pathway and the latter is NP-NPR-pGC pathway. cGMP derived from NO-sGC pathway takes hydrolyzation by PDE5, and cGMP from NP-pGC pathway by PDE9 and PDE5 (especially in stressed conditions). cGMP/PKG signaling exerts protective effects in cardiomyocyte by phosphorylate various proteins like RGS2/4, Troponin I, TSC2, cMyBP-C, or Titin.
Paper: Cyclic GMP and PKG Signaling in Heart Failure. Genri Numata, et al. Front Pharmacol. 2022;13:792798. PMC9036358, F1
Pathway figure: Cyclic GMP and PKG Signaling in Heart Failure
